SNORD115-11 (Homo sapiens): relations recorded in Comparative Toxicogenomics Database

SNORD115-11 is affected by Arsenic [PMID 25304211]; benzo[a]pyrene [PMID 27901495]; bisphenol A [PMID 31601247]; cadmium atom [PMID 24376830]; fulvestrant [PMID 31601247]; valproic acid [PMID 29154799].